Chlorophyll biosynthesis (light-independent) in Pleurastrum terricola (Filamentous green alga) (Leptosira terrestris)

Class: Porphyrin-containing compound metabolism

Member: Light-independent protochlorophyllide reductase subunit B, gene chlB, UniProt A6YGA3, EC 1.3.7.7
  chlorophyllide a + oxidized 2[4Fe-4S]-[ferredoxin] + 2 ADP + 2 phosphate = protochlorophyllide a + reduced 2[4Fe-4S]-[ferredoxin] + 2 ATP + 2 H2O [RHEA:28202]
  Cofactors: [4Fe-4S] cluster
  Location: Plastid, chloroplast
  Function: Component of the dark-operative protochlorophyllide reductase (DPOR) that uses Mg-ATP and reduced ferredoxin to reduce ring D of protochlorophyllide (Pchlide) to form chlorophyllide a (Chlide). This reaction is light-independent. The NB-protein (ChlN-ChlB) is the catalytic component of the complex.
  Evidence for the pathway: by sequence model
Member: Light-independent protochlorophyllide reductase iron-sulfur ATP-binding protein, gene chlL, UniProt A6YGA4, EC 1.3.7.7
  chlorophyllide a + oxidized 2[4Fe-4S]-[ferredoxin] + 2 ADP + 2 phosphate = protochlorophyllide a + reduced 2[4Fe-4S]-[ferredoxin] + 2 ATP + 2 H2O [RHEA:28202]
  Cofactors: [4Fe-4S] cluster
  Location: Plastid, chloroplast
  Function: Component of the dark-operative protochlorophyllide reductase (DPOR) that uses Mg-ATP and reduced ferredoxin to reduce ring D of protochlorophyllide (Pchlide) to form chlorophyllide a (Chlide). This reaction is light-independent. The L component serves as a unique electron donor to the NB-component of the complex, and binds Mg-ATP.
  Evidence for the pathway: by sequence model
Member: Light-independent protochlorophyllide reductase subunit N, gene chlN, UniProt A6YGA5, EC 1.3.7.7
  chlorophyllide a + oxidized 2[4Fe-4S]-[ferredoxin] + 2 ADP + 2 phosphate = protochlorophyllide a + reduced 2[4Fe-4S]-[ferredoxin] + 2 ATP + 2 H2O [RHEA:28202]
  Cofactors: [4Fe-4S] cluster
  Location: Plastid, chloroplast
  Evidence for the pathway: by sequence model
